DAZ1 (deleted in azoospermia 1)
Signalling relations curated in SPIKE. Organism: Homo sapiens.

- Interacts with: DAZL (Y2H) [PMID 12511597, 17145710]; PUM2 (Y2H) [PMID 12511597, 17145710]; QKI (Y2H) [PMID 12511597, 17145710]; BOLL (Y2H) [PMID 17145710]; DZIP1 (Y2H) [PMID 12511597, 17145710]; DZIP3 (Y2H) [PMID 12511597]